Pathway: CTP biosynthesis via de novo pathway
Organism: Rhodospirillum rubrum (strain ATCC 11170 / ATH 1.1.1 / DSM 467 / LMG 4362 / NCIMB 8255 / S1)

Class: Pyrimidine metabolism

Sub-pathway: UDP from UMP (UMPK route)
Step 1 of 1: Uridylate kinase, gene pyrH (Rru_A1588), UniProt Q2RU07, EC 2.7.4.22
  UMP + ATP = UDP + ADP [RHEA:24400]
  Regulation: Inhibited by UTP.
  Location: Cytoplasm
  Function: Catalyzes the reversible phosphorylation of UMP to UDP.
  Evidence for the pathway: by sequence model

Sub-pathway: CTP from UDP
Step 2 of 2: CTP synthase, gene pyrG (Rru_A1887), UniProt Q2RT58, EC 6.3.4.2
  UTP + L-glutamine + ATP + H2O = CTP + L-glutamate + ADP + phosphate + 2 H(+) [RHEA:26426]
  L-glutamine + H2O = L-glutamate + NH4(+) [RHEA:15889]
  UTP + NH4(+) + ATP = CTP + ADP + phosphate + 2 H(+) [RHEA:16597]
  Regulation: Allosterically activated by GTP, when glutamine is the substrate; GTP has no effect on the reaction when ammonia is the substrate. The allosteric effector GTP functions by stabilizing the protein conformation that binds the tetrahedral intermediate(s) formed during glutamine hydrolysis. Inhibited by the product CTP, via allosteric rather than competitive inhibition.
  Function: Catalyzes the ATP-dependent amination of UTP to CTP with either L-glutamine or ammonia as the source of nitrogen. Regulates intracellular CTP levels through interactions with the four ribonucleotide triphosphates.
  Evidence for the pathway: by sequence model
